Organism: Mus musculus
Source: miRTarBase
Content: experimentally tested microRNA to target interactions; genes are those of the organism named

Weak evidence from HITS-CLIP, PMID 21258322 (15):
Zfyve27 1700025G04Rik BC024139 Pi16 Taf1a Ints8 Taf1 Ncbp3 Zfp689 Tapbp Bbs1 Klf13 Zfp941 Plxnb1 Btc

Weak evidence from HITS-CLIP, PMID 23597149 (2):
Ctif Tbc1d13

Weak evidence from HITS-CLIP, PMID 25083871 (3):
Capza1, Ercc4, Ifit1

microRNA: mmu-miR-3474
